L-isoleucine biosynthesis II

Source: MetaCyc pathway diagram

Processes:
1. pyruvate + H2O + acetyl-CoA => H+ + coenzyme A + (R)-citramalate
   catalysed by: CimA; CimA (inhibited by 1H-imidazole, ile)
2. (R)-citramalate => citraconate + H2O
   catalysed by: isopropylmalate isomerase (LeuD, LeuC)
3. citraconate + H2O => (2R,3S)-3-methylmalate
   catalysed by: isopropylmalate isomerase (LeuD, LeuC); isopropylmalate isomerase (LeuD, LeuC) (needs or is activated by K+, Mg2+)
4. (2R,3S)-3-methylmalate + NAD+ => CO2 + 2-oxobutanoate + NADH
   catalysed by: LeuB; 3-methylmalate dehydrogenase / 3-isopropylmalate dehydrogenase
5. 2-oxobutanoate + H+ + pyruvate => CO2 + (S)-2-aceto-2-hydroxybutanoate
   catalysed by: AHASI (IlvB, IlvN) (needs or is activated by thiamine diphosphate, FAD, Mg2+) (inhibited by val); acetohydroxy-acid synthase (IlvN, IlvB); acetolactate synthase / acetohydroxybutanoate synthase (IlvH, IlvI) (needs or is activated by thiamine diphosphate, FAD, Mg2+) (inhibited by val, leu); AHAS (IlvH, IlvB); AHAS (IlvM, IlvG) (needs or is activated by FAD, thiamine diphosphate) (inhibited by leu, val)
6. NAD(P)H + H+ + (S)-2-aceto-2-hydroxybutanoate => NAD(P)+ + (R)-2,3-dihydroxy-3-methylpentanoate
   catalysed by: IlvC
7. (R)-2,3-dihydroxy-3-methylpentanoate => (S)-3-methyl-2-oxopentanoate + H2O
   catalysed by: IlvD (needs or is activated by a [4Fe-4S] iron-sulfur cluster) (inhibited by p-chloromercuribenzoate, NaF); dihydroxy-acid dehydratase; IlvD; IlvD (needs or is activated by Mg2+, Ni2+, Mn2+, Fe2+, Co2+, an iron-sulfur cluster) (inhibited by hydrogen cyanide, O2, Cu2+)
8. (S)-3-methyl-2-oxopentanoate + glu <=> 2-oxoglutarate + ile
   catalysed by: IlvE; branched-chain amino acid aminotransferase

Identifier: PWY-5101
